ESYT1: pathway-derived functional interactions
Reactome functional interaction network. Organism: Homo sapiens.

ESYT1 is functionally linked, without direction, to [same complex] ESYT2, ESYT3.